EC 2.4.1.1: glycogen phosphorylase (BRENDA) (part 6 of 10)
Reaction: [(1->4)-alpha-D-glucosyl]n + phosphate = [(1->4)-alpha-D-glucosyl]n-1 + alpha-D-glucose 1-phosphate

Mainardi, J.A.; Purgatto, E.; Vieira, A.; Bastos, W.A.; Cordenunsi, B.R.; Oliveira do Nascimento, J.R.; Lajolo, F.M. Effects of ethylene and 1-methylcyclopropene (1-MCP) on gene expression and activity profile of alpha-1,4-glucan-phosphorylase during banana ripening (2006), J. Agric. Food Chem., 54, 7294-7299.
Organisms: Musa acuminata
Protein: banana. Phosphorylase activity is induced during ripening and is associated with the onset of starch degradation. Regulation is mainly dependent on gene expression, and the absence of ethylene perception by 1-methylcyclopropane has a positive effect
Application: agriculture (phosphorylase activity is induced during ripening and is associated with the onset of starch degradation. Regulation is mainly dependent on gene expression, and the absence of ethylene perception by 1-methylcyclopropane has a positive effect)

Alonso-Casajus, N.; Dauvillee, D.; Viale, A.M.; Munoz, F.J.; Baroja-Fernandez, E.; Moran-Zorzano, M.T.; Eydallin, G.; Ball, S.; Pozueta-Romero, J. Glycogen phosphorylase, the product of the glgP Gene, catalyzes glycogen breakdown by removing glucose units from the nonreducing ends in Escherichia coli (2006), J. Bacteriol., 188, 5266-5272.
Organisms: Escherichia coli
Natural substrates and products: phosphorylase GlgP catalyzes glycogen breakdown and affects glycogen structure by removing glucose units from the polysaccharide outer chains
Variants: phosphorylase deletion mutants totally lack enzymic activity. Both glycogen contnent and rates of intracellular glycogen levels are severalfold higher than those of wild-type. Mutants accumulate longer external chains in the polysaccharide
Names used: GlgP

Walling, S.G.; Bromley, K.; Harley, C.W. Glycogen phosphorylase reactivity in the entorhinal complex in familiar and novel environments: evidence for labile glycogenolytic modules in the rat (2006), J. Chem. Neuroanat., 31, 108-113.
Organisms: Rattus norvegicus
Source tissue: entorhinal area (presubiculum, but not subiculum, is strongly reactive for glycogen phosphorylase. Glycogenolytic demand in Layers I and II is organized in a modular fashion and demand can be modified by brief exposure of animals to a novel holeboard)
Application: medicine (presubiculum, but not subiculum, of entorhinal cortex, is strongly reactive for glycogen phosphorylase. Glycogenolytic demand in Layers I and II is organized in a modular fashion and demand can be modified by brief exposure of animals to a novel holeboard)

Dixon, C.J.; White, P.J.; Hall, J.F.; Kingston, S.; Boarder, M.R. Regulation of human hepatocytes by P2Y receptors: control of glycogen phosphorylase, Ca2+, and mitogen-activated protein kinases (2005), J. Pharmacol. Exp. Ther., 313, 1305-1313.
Organisms: Homo sapiens
Activators (+): ATP (stimulation via P2Y receptor signaling, primarily through P2Y2 receptors); UTP (stimulation via P2Y receptor signaling, primarily through P2Y2 receptors)
Source tissue: hepatocyte (primary hepatocyte)

Das, A.; Pradhan, S.; Sharma, S.G. Starch phosphorylase enzyme is over-expressed in submerged rice (Oryza sativa L) plant (2006), J. Plant Biochem. Biotechnol., 15, 51-53.
Organisms: Oryza sativa
Protein: submergence tolerant and submergence susceptible strains
Natural substrates and products: enzyme is involved in starch degradation during submergence stress in rice plants
Source tissue: seed (seedlings of one and two weeks. When putting two weeks old seedlings under submerge conditions, enzyme activity rises steadily and reaches a maximum after 144 h and declines thereafter)

Jakobs, S.; Fridrich, D.; Hofem, S.; Pahlke, G.; Eisenbrand, G. Natural flavonoids are potent inhibitors of glycogen phosphorylase (2006), Mol. Nutr. Food Res., 50, 52-57.
Organisms: Oryctolagus cuniculus
Protein: commercial preparation
Inhibitors (-): baicalein (50% inhibition of phosphorylated, active enzyme at 0.0112 mM, 50% inhibition of unphosphorylated, adenosine monophosphate-activated enzyme at 0.0102 mM); chrysin (50% inhibition of phosphorylated, active enzyme above 0.0275 mM, 50% inhibition of unphosphorylated, adenosine monophosphate-activated enzyme at 0.0153 mM); cyanidin (50% inhibition of phosphorylated, active enzyme at 0.003 mM, 50% inhibition of unphosphorylated, adenosine monophosphate-activated enzyme at 0.009 mM); delphinidin (50% inhibition of phosphorylated, active enzyme at 0.0031 mM, 50% inhibition of unphosphorylated, adenosine monophosphate-activated enzyme at 0.0107 mM); ellagic acid (50% inhibition of phosphorylated, active enzyme at 0.0032 mM, 50% inhibition of unphosphorylated, adenosine monophosphate-activated enzyme at 0.0121 mM); epicatechin gallate (50% inhibition of phosphorylated, active enzyme at 0.0125 mM, 50% inhibition of unphosphorylated, adenosine monophosphate-activated enzyme at 0.050 mM); epigallocatechin-3-gallate (50% inhibition of phosphorylated, active enzyme at 0.0077 mM, 50% inhibition of unphosphorylated, adenosine monophosphate-activated enzyme at 0.0339 mM); luteolin (50% inhibition of phosphorylated, active enzyme at 0.0156 mM, 50% inhibition of unphosphorylated, adenosine monophosphate-activated enzyme at 0.0288 mM); pelargonidin (50% inhibition of phosphorylated, active enzyme at 0.0436 mM, 50% inhibition of unphosphorylated, adenosine monophosphate-activated enzyme at 0.0062 mM); peonidin (50% inhibition of phosphorylated, active enzyme at 0.0251 mM, 50% inhibition of unphosphorylated, adenosine monophosphate-activated enzyme at 0.0176 mM); quercetin (50% inhibition of phosphorylated, active enzyme at 0.0048 mM, 50% inhibition of unphosphorylated, adenosine monophosphate-activated enzyme at 0.0209 mM)
Source tissue: muscle

Dauvillee, D.; Chochois, V.; Steup, M.; Haebel, S.; Eckermann, N.; Ritte, G.; Ral, J.P.; Colleoni, C.; Hicks, G.; Wattebled, F.; Deschamps, P.; dHulst, C.; Lienard, L.; Cournac, L.; Putaux, J.L.; Dupeyre, D.; Ball, S.G. Plastidial phosphorylase is required for normal starch synthesis in Chlamydomonas reinhardtii (2006), Plant J., 48, 274-285.
Organisms: Chlamydomonas reinhardtii
Protein: PHOA (Q2VA40), PHOB (Q2VA41) (PHOA (Q2VA40): isoform PhoA; PHOB (Q2VA41): isoform PhoB, encoded by STA4)
Natural substrates and products: enzyme is involved in storage starch synthesis
Substrates and products: (maltooligosaccaride)n-1 + alpha-D-glucose 1-phosphate <=> (maltooligosaccharide)n + phosphate; (maltooligosaccaride)n-1 + alpha-D-glucose 1-phosphate <=> (maltooligosaccharide)n + phosphate (preferred substrate); glycogen + alpha-D-glucose 1-phosphate <=> glycogen + phosphate; starch + alpha-D-glucose 1-phosphate <=> starch + phosphate; starch + alpha-D-glucose 1-phosphate <=> starch + phosphate (preferred substrate)
Inhibitors (-): ADP-glucose (maximal inhibition achieved is 70%; maximal inhibition achieved is 95%)
Ki: 0.2 mM for ADP-glucose (presence of 1 mM orthophosphate, pH 7.0, 30°C); 1 mM for ADP-glucose (presence of 1 mM orthophosphate, pH 7.0, 30°C)
KM: 0.41 mM for alpha-D-glucose 1-phosphate (pH 7.0, 30°C); 0.68 mM for alpha-D-glucose 1-phosphate (pH 7.0, 30°C); 1.6 mM for phosphate (pH 7.0, 30°C); 1.9 mM for phosphate (pH 7.0, 30°C)
Localisation: plastid
Post-translational modification: proteolytic modification; proteolytic modification (cleavage of a 55 amino acid transit peptide)
Variants: enzyme mutants display a significant decrease in amounts of starch during storage that correlates with the accumulation of abnormally shaped granules containing a modified amylopekti structure and a high amylose content
Subunits: dimer (2 * 106000, isoform PhoB, SDS-PAGE, 2 * 108000, calculated for mature enzyme); dimer (2 * 91000, SDS-PAGE, 2 * 94000, mature enzyme, calculated)
Molecular weight: 91000 Da (2 * 91000, SDS-PAGE, 2 * 94000, mature enzyme, calculated); 94000 Da (2 * 91000, SDS-PAGE, 2 * 94000, mature enzyme, calculated); 106000 Da (2 * 106000, isoform PhoB, SDS-PAGE, 2 * 108000, calculated for mature enzyme); 108000 Da (2 * 106000, isoform PhoB, SDS-PAGE, 2 * 108000, calculated for mature enzyme); 182000 Da (gel filtration); 214000 Da (gel filtration)
pH optimum: 6.5 (isoform PhoA); 7.5
Temperature optimum: 25-40 °C (broad)

Lu, Y.; Steichen, J.M.; Yao, J.; Sharkey, T.D. The role of cytosolic alpha-glucan phosphorylase in maltose metabolism and the comparison of amylomaltase in Arabidopsis and Escherichia coli (2006), Plant Physiol., 142, 878-889.
Organisms: Arabidopsis thaliana
Protein: PHS2 (Q9SD76)
Substrates and products: amylopectin + alpha-D-glucose 1-phosphate -> amylopectin + phosphate; dextrin + alpha-D-glucose 1-phosphate -> dextrin + phosphate; glycogen + alpha-D-glucose 1-phosphate -> glycogen + phosphate
Localisation: cytosol
Source tissue: leaf
Variants: enzyme knockout mutant, no visible phenotype of plants, but nighttime maltose level increases four times
Names used: alpha-glucan phosphorylase H; starch phosphorylase H

Bae, J.; Lee, D.; Kim, D.; Cho, S.; Park, J.E.; Koh, S.; Kim, J.; Park, B.; Choi, Y.; Shin, H.; Hong, S.; Lee, D. Facile synthesis of glucose-1-phosphate from starch by Thermus caldophilus GK24 alpha-glucan phosphorylase (2005), Process Biochem., 40, 3707-3713.
Organisms: Thermus caldophilus, Thermus caldophilus GK24
Protein: overexpression of enzyme in Escherichia coli [Thermus caldophilus, Thermus caldophilus GK24]
Substrates and products: amylopectin + phosphate -> amylopectin + D-glucose-1-phosphate [Thermus caldophilus, Thermus caldophilus GK24]; amylose + phosphate -> amylose + D-glucose-1-phosphate [Thermus caldophilus, Thermus caldophilus GK24]; starch + phosphate -> starch + D-glucose-1-phosphate [Thermus caldophilus, Thermus caldophilus GK24]
Specific activity: 15.5 µmol/min/mg [Thermus caldophilus]
Subunits: hexamer (6 * 91677, calculated, 6 * 90000, SDS-PAGE) [Thermus caldophilus]
Molecular weight: 90000 Da (6 * 91677, calculated, 6 * 90000, SDS-PAGE) [Thermus caldophilus]; 91677 Da (6 * 91677, calculated, 6 * 90000, SDS-PAGE) [Thermus caldophilus]; 550000 Da (PAGE and gel filtration) [Thermus caldophilus]
pH optimum: 7 (synthesis of glucose-1-phosphate) [Thermus caldophilus]
Temperature optimum: 70 °C [Thermus caldophilus]
Purification: recombinant protein expressed in Escherichia coli [Thermus caldophilus]
Application: synthesis (production of D-glucose-1-phosphate with yield of 47% w/w from a reaction containing 5% w/v soluble starch in 0.7 M potassium phosphate. Purification of D-glucose-1-phosphate by ethanol preciptitation) [Thermus caldophilus]
Names used: GlgP [Thermus caldophilus]

Watson, K.A.; Chrysina, E.D.; Tsitsanou, K.E.; Zographos, S.E.; Archontis, G.; Fleet, G.W.; Oikonomakos, N.G. Kinetic and crystallographic studies of glucopyranose spirohydantoin and glucopyranosylamine analogs inhibitors of glycogen phosphorylase (2005), Proteins, 61, 966-983.
Organisms: Oryctolagus cuniculus
Protein: PYGM (P00489)
Inhibitors (-): (2R,3R,4S,5R,6R)-3,4,5,9-tetrahydroxy-2-hydroxymethyl-7,9-diaza-1-oxa-spiro[4,5]decane-8,10-dione; (2R,3R,4S,5R,6R)-3,4,5-trihydroxy-2-hydroxymethyl-7,9-diaza-1-oxa-spiro[4,5]decane-8,10-dione; 1-deoxy-1-methoxycarbonylamino-beta-D-glucopyranose
Ki: 0.0031 mM for (2R,3R,4S,5R,6R)-3,4,5-trihydroxy-2-hydroxymethyl-7,9-diaza-1-oxa-spiro[4,5]decane-8,10-dione (pH 6.8, 30°C); 0.0393 mM for (2R,3R,4S,5R,6R)-3,4,5,9-tetrahydroxy-2-hydroxymethyl-7,9-diaza-1-oxa-spiro[4,5]decane-8,10-dione; 0.086 mM for 1-deoxy-1-methoxycarbonylamino-beta-D-glucopyranose
Source tissue: muscle
Crystal structure: in complex with inhibitors (2R,3R,4S,5R,6R)-3,4,5-trihydroxy-2-hydroxymethyl-7,9-diaza-1-oxa-spiro[4,5]decane-8,10-dione, (2R,3R,4S,5R,6R)-3,4,5,9-tetrahydroxy-2-hydroxymethyl-7,9-diaza-1-oxa-spiro[4,5]decane-8,10-dione, 1-deoxy-1-methoxycarbonylamino-beta-D-glucopyranose. Inhibitors bind at the active site of the enzyme and induce minor movements of the side chains of D283 and N284 that block access of the substrate glycogen to the catalytic site

Garg, S.; Kumar, A. Immobilization of starch phosphorylase from seeds of Indian millet (Pennisetum typhoides) variety KB 560 (2007), Afr. J. Biotechnol., 6, 2715-2720.
Organisms: Cenchrus americanus
Protein: variety KB 560
Substrates and products: starch + glucose 1-phosphate -> starch + phosphate
Source tissue: seed
pH optimum: 6 (direction of polysaccharide synthesis. Upon immobilization on brick dust, there is a slight alkaline shift in the optimum pH); 7.6 (direction of glucose-1-phosphate formation. Upon immobilization on brick dust, there is a slight alkaline shift in the optimum pH)
pH range: 5.4-7.9 (50% of maximal activity at pH 5.4 and 7.9, direction of polysaccharide synthesis); 6.7-7.9 (50% of maximal activity at pH 6.7 and 7.9, direction of glucose-1-phosphate formation)
Temperature optimum: 37 °C (soluble enzyme); 45 °C (immobilized enzyme)
Temperature range: 34-40 °C (50% of maximal activity at 34°C and 40°C, soluble enzyme); 38-50 °C (50% of maximal activity at 34°C and 40°C, immobilized enzyme)
Stability: increase in thermostability and reusability of the enzyme immobilzed on brick dust
Purification: partial
Application: synthesis (immobilized enzyme is used for the production of glucose-1-phosphate, a cytostatic compound used in cardiotherapy)
Names used: starch phosphorylase

Campagnolo, M.; Campa, C.; Zorzi, R.D.; Wuerges, J.; Geremia, S. X-ray studies on ternary complexes of maltodextrin phosphorylase (2008), Arch. Biochem. Biophys., 471, 11-19.
Organisms: Escherichia coli
Protein: malP (P00490)
Crystal structure: ternary complexes of maltodextrin phosphorylase with natural oligosaccharide and phosphate mimicking anions: nitrate, sulphate and vanadate. Electron density maps obtained from crystals grown in presence of Al(NO3)3 show a nitrate ion instead of the expected AlF4- in the catalytic site. The trigonal NO3- is coplanar with the Arg569 guanidinium group and mimics three of the four oxygen atoms of phosphate. The ternary complex with sulphate shows a partial occupancy of the anionic site
Names used: MalP; maltodextrin phosphorylase

Zibrova, D.; Grempler, R.; Streicher, R.; Kauschke, S.G. Inhibition of the interaction between protein phosphatase 1 glycogen-targeting subunit and glycogen phosphorylase increases glycogen synthesis in primary rat hepatocytes (2008), Biochem. J., 412, 359-366.
Organisms: Rattus norvegicus
Source tissue: hepatocyte
Application: medicine (inhibition of the liver glycogen targeting subunit/glycogen phosphorylase interaction may provide an attractive approach for rebalancing the disturbed glycogen metabolism in diabetic patients (prevention of the GLGP interaction increases the glycogen synthesis rate))
Names used: glycogen phosphorylase

Meremyanin, A.V.; Eronina, T.B.; Chebotareva, N.A.; Kleimenov, S.Y.; Yudin, I.K.; Muranov, K.O.; Ostrovsky, M.A.; Kurganov, B.I. Effect of alpha-crystallin on thermal aggregation of glycogen phosphorylase b from rabbit skeletal muscle (2007), Biochemistry (Moscow), 72, 518-528.
Organisms: Oryctolagus cuniculus
Source tissue: skeletal muscle
Thermal stability: the proposed scheme of thermal denaturation and aggregation of Phb includes the stage of reversible dissociation of dimers of Phb into monomers, the stage of the formation of the starting aggregates from the denatured monomers of Phb, and the stage of the sticking of the starting aggregates and higher order aggregates
Names used: glycogen phosphorylase b; Phb

Chen, L.; Li, H.; Liu, J.; Zhang, L.; Liu, H.; Jiang, H. Discovering benzamide derivatives as glycogen phosphorylase inhibitors and their binding site at the enzyme (2007), Bioorg. Med. Chem., 15, 6763-6774.
Organisms: Oryctolagus cuniculus
Protein: PYGM (P00489)
Source tissue: muscle
Names used: glycogen phosphorylase; RMGPa

Loughlin, W.A.; Pierens, G.K.; Petersson, M.J.; Henderson, L.C.; Healy, P.C. Evaluation of novel hyphodermin derivatives as glycogen phosphorylase a inhibitors (2008), Bioorg. Med. Chem., 16, 6172-6178.
Organisms: Oryctolagus cuniculus
Substrates and products: glycogen + glucose 1-phosphate -> glycogen + phosphate
Source tissue: muscle
Names used: glycogen phosphorylase a

Evans, K.A.; Li, Y.H.; Coppo, F.T.; Graybill, T.L.; Cichy-Knight, M.; Patel, M.; Gale, J.; Li, H.; Thrall, S.H.; Tew, D.; Tavares, F.; Thomson, S.A.; Weiel, J.E.; Boucheron, J.A.; Clancy, D.C.; Epperly, A.H.; Golden, P.L. Amino acid anthranilamide derivatives as a new class of glycogen phosphorylase inhibitors (2008), Bioorg. Med. Chem. Lett., 18, 4068-4071.
Organisms: Homo sapiens
Localisation: microsome
Source tissue: liver
Names used: glycogen phosphorylase a

Bertus, P.; Szymoniak, J.; Jeanneau, E.; Docsa, T.; Gergely, P.; Praly, J.P.; Vidal, S. Synthesis of a C-glucosylated cyclopropylamide and evaluation as a glycogen phosphorylase inhibitor (2008), Bioorg. Med. Chem. Lett., 18, 4774-4778.
Organisms: Oryctolagus cuniculus
Source tissue: muscle
Names used: glycogen phosphorylase b

Meremyanin, A.V.; Eronina, T.B.; Chebotareva, N.A.; Kurganov, B.I. Kinetics of thermal aggregation of glycogen phosphorylase b from rabbit skeletal muscle: mechanism of protective action of alpha-crystallin (2008), Biopolymers, 89, 124-134.
Organisms: Oryctolagus cuniculus
Substrates and products: glycogen + glucose 1-phosphate -> glycogen + phosphate
Source tissue: skeletal muscle
Thermal stability: 48 °C (kinetics of thermal aggregation of glycogen phosphorylase b from rabbit skeletal muscle is studied by dynamic light scattering. The aggregation process proceeds in the regime of diffusion-limited cluster-cluster aggregation. In the presence of alpha-crystallin, a protein possessing the chaperone-like activity, the process of protein aggregation switches to the regime of reactionlimited clustercluster aggregation. The addition of alpha-crystallin raises the rate of thermal inactivation of Phb)
Names used: glycogen phosphorylase b; Phb

Pfeiffer-Guglielmi, B.; Francke, M.; Reichenbach, A.; Hamprecht, B. Glycogen phosphorylase isozymes and energy metabolism in the rat peripheral nervous system--an immunocytochemical study (2007), Brain Res., 1136, 20-27.
Organisms: Rattus norvegicus
Source tissue: peripheral nervous system (glycogen phosphorylase is present in the axons of spinal and sciatic nerves, but not in Schwann cells. Presence of the glycogen phosphorylase BB (brain) isoform, but not the MM (muscle) isoform)

Chen, J.; Gong, Y.; Liu, J.; Hua, W.; Zhang, L.; Sun, H. Synthesis and biological evaluation of novel pyrazolo[4,3-b]oleanane derivatives as inhibitors of glycogen phosphorylase (2008), Chem. Biodivers., 5, 1304-1312.
Organisms: Oryctolagus cuniculus
Inhibitors (-): 1'-(methylsulfonyl)pyrazolo[4,3-b]olean-12-en-28-oic acid; 1'-acetylpyrazolo[4,3-b]olean-12-en-28-oic acid; 1'-propanoylpyrazolo[4,3-b]olean-12-en-28-oic acid; 4-oxo-4-[(pyrazolo[4,3-b]olean-12-en-28-yl)oxy]butanoic acid; benzyl 1'-(2,4-dichlorobenzyl)pyrazolo[4,3-b]olean-12-en-28-oate; benzyl 1'-(carboxymethyl)pyrazolo[4,3-b]olean-12-en-28-oate; benzyl 1'-benzylpyrazolo[4,3-b]olean-12-en-28-oate; benzyl 1'-methylpyrazolo[4,3-b]olean-12-en-28-oate; benzyl 1'-[(ethoxycarbonyl)methyl]pyrazolo[4,3-b]olean-12-en-28-oate; benzyl pyrazolo[4,3-b]olean-12-en-28-oate; Caffeine; oleanolic acid; pyrazolo[4,3-b]olean-12-en-28-oic acid
IC50: 0.0099 mM for pyrazolo[4,3-b]olean-12-en-28-oic acid (pH 7.2, 22°C); 0.014 mM for oleanolic acid; 0.0247 mM for 4-oxo-4-[(pyrazolo[4,3-b]olean-12-en-28-yl)oxy]butanoic acid (pH 7.2, 22°C); 0.0372 mM for 1'-propanoylpyrazolo[4,3-b]olean-12-en-28-oic acid (pH 7.2, 22°C); 0.0456 mM for benzyl pyrazolo[4,3-b]olean-12-en-28-oate (pH 7.2, 22°C); 0.0493 mM for 1'-(methylsulfonyl)pyrazolo[4,3-b]olean-12-en-28-oic acid (pH 7.2, 22°C); 0.0538 mM for 1'-acetylpyrazolo[4,3-b]olean-12-en-28-oic acid (pH 7.2, 22°C); 0.057 mM for benzyl 1'-(carboxymethyl)pyrazolo[4,3-b]olean-12-en-28-oate (pH 7.2, 22°C); 0.063 mM for benzyl 1'-benzylpyrazolo[4,3-b]olean-12-en-28-oate (pH 7.2, 22°C); 0.0999 mM for benzyl 1'-methylpyrazolo[4,3-b]olean-12-en-28-oate (pH 7.2, 22°C); 0.111 mM for benzyl 1'-[(ethoxycarbonyl)methyl]pyrazolo[4,3-b]olean-12-en-28-oate (pH 7.2, 22°C); 0.114 mM for Caffeine (pH 7.2, 22°C); 0.132 mM for benzyl 1'-(2,4-dichlorobenzyl)pyrazolo[4,3-b]olean-12-en-28-oate (pH 7.2, 22°C)
Source tissue: muscle
Names used: glycogen phosphorylase

Hampson, L.J.; Mackin, P.; Agius, L. Stimulation of glycogen synthesis and inactivation of phosphorylase in hepatocytes by serotonergic mechanisms, and counter-regulation by atypical antipsychotic drugs (2007), Diabetologia, 50, 1743-1751.
Organisms: Rattus norvegicus
Source tissue: hepatocyte (stimulation and inhibition of glycogen synthesis in hepatocytes by serotonergic mechanisms. The former effects are associated with the inactivation of phosphorylase and are counteracted by atypical antipsychotic drugs that cause hepatic insulin resistance. Antagonism of hepatic serotonergic mechanisms may be a component of the hepatic dysregulation caused by antipsychotic drugs that predispose to type 2 diabetes)
Names used: phosphorylase a

Lorenzo-Morales, J.; Kliescikova, J.; Martinez-Carretero, E.; De Pablos, L.M.; Profotova, B.; Nohynkova, E.; Osuna, A.; Valladares, B. Glycogen phosphorylase in Acanthamoeba spp.: determining the role of the enzyme during the encystment process using RNA interference (2008), Eukaryot. Cell, 7, 509-517.
Organisms: Acanthamoeba sp.
Source tissue: cyst the enzyme is required for cyst wall assembly, mainly for the formation of the cell wall inner layer

Walling, S.G.; Rigoulot, M.A.; Scharfman, H.E. Acute and chronic changes in glycogen phosphorylase in hippocampus and entorhinal cortex after status epilepticus in the adult male rat (2007), Eur. J. Neurosci., 26, 178-189.
Organisms: Rattus norvegicus
Protein: adult, male
Natural substrates and products: glycogen phosphorylase is dynamically regulated during and after status in the adult rat, and may have an important role in the pilocarpine model of epilepsy
Source tissue: entorhinal area (one h after the onset of pilocarpineinduced status, staining of active glycogen phosphorylase is reduced in most regions of the hippocampus and entorhinal cortex relative to saline-injected controls. One week after status, there is increased active glycogen phosphorylase and total glycogen phosphorylase, especially in the inner molecular layer, where synaptic reorganization of granule cell mossy fibre axons occurs); hippocampus (one h after the onset of pilocarpineinduced status, staining of active glycogen phosphorylase is reduced in most regions of the hippocampus and entorhinal cortex relative to saline-injected controls. One week after status, there is increased active glycogen phosphorylase and total glycogen phosphorylase, especially in the inner molecular layer, where synaptic reorganization of granule cell mossy fibre axons occurs)
Names used: glycogen phosphorylase

Schwarz, A.; Brecker, L.; Nidetzky, B. Probing the active site of Corynebacterium callunae starch phosphorylase through the characterization of wild-type and His334-->Gly mutant enzymes (2007), FEBS J., 274, 5105-5115.
Organisms: Corynebacterium callunae
Protein: Q8KQ56
Substrates and products: maltopentaose + phosphate -> ?
Cofactors: pyridoxal 5'-phosphate (the 31P chemical shift of pyridoxal 5'-phosphate in the wild-type was pH-dependent and not perturbed by binding of arsenate. At pH 7.25, it is not sensitive to the replacement His334 by Gly)
Activators (+): imidazole (stimulates activity of the mutant up to 5.5fold)
Inhibitors (-): 2-ethylimidazole (weak inhibition of wild-type activity, inhibition of mutant enzyme H334G); 2-methylimidazole (weak inhibition of wild-type activity); acetate (weak inhibition of wild-type activity, no effect on the activity of the H334G mutant); azide (weak inhibition of wild-type activity); formate (5fold reduction of wild-type activity, no effect on the activity of the H334G mutant); imidazole (weak inhibition of wild-type enzyme)
KM: 280 mM for maltopentaose (pH 7.0)
kcat: 0.033 s-1 for maltopentaose (pH 7.0)
Variants: H334G (purified H334G shows 0.05% and 1.3% of wild-type catalytic center activity for phosphorolysis of maltopentaose and substrate binding affinity in the ternary complex with enzyme bound to phosphate, respectively. Disruption of enzyme-substrate interactions in H334G is strictly local, affecting the protein environment of sugar carbon 6. pH profiles of the phosphorolysis rate for wild-type and H334G are both bell-shaped, with the broad pH range of optimum activity in the wild-type (pH 6.5-7.5) being narrowed and markedly shifted to lower pH values in the mutant (pH 6.5-7.0). External imidazole partly restores the activity lost in the mutant, without participating as an alternative nucleophile in the reaction)
pH optimum: 6.5-7.5 (phosphorolysis of maltopdextrin, wild-type enzyme); 6.5-7 (phosphorolysis of maltopdextrin, mutant enzyme H334G)
Purification: Wild-type and the H334G mutant enzyme produced in Escherichia coli
Names used: CcStP; starch phosphorylase

Kato, A.; Nasu, N.; Takebayashi, K.; Adachi, I.; Minami, Y.; Sanae, F.; Asano, N.; Watson, A.A.; Nash, R.J. Structure-activity relationships of flavonoids as potential inhibitors of glycogen phosphorylase (2008), J. Agric. Food Chem., 56, 4469-4473.
Organisms: Rattus norvegicus
Protein: male, Wistar
Substrates and products: glycogen + glucose 1-phosphate -> glycogen + phosphate
Inhibitors (-): 6-hydroxyluteolin; hypolaetin; isoscullarein; luteolin; quercetagetin (noncompetitive); quercetin
Ki: 0.0035 mM for quercetagetin (pH 6.8, 25°C)
IC50: 0.0097 mM for quercetagetin (pH 6.8, 25°C); 0.0116 mM for 6-hydroxyluteolin (pH 6.8, 25°C); 0.0157 mM for hypolaetin (pH 6.8, 25°C); 0.0297 mM for luteolin (pH 6.8, 25°C); 0.0335 mM for quercetin (pH 6.8, 25°C); 0.0461 mM for isoscullarein (pH 6.8, 25°C)
Application: medicine (glycogen phosphorylase inhibitory flavonoids have potential to contribute to the protection or improvement of control of diabetes type II)
Names used: GP b

Pautsch, A.; Stadler, N.; Wissdorf, O.; Langkopf, E.; Moreth, W.; Streicher, R. Molecular recognition of the protein phosphatase 1 glycogen targeting subunit by glycogen phosphorylase (2008), J. Biol. Chem., 283, 8913-8918.
Organisms: Homo sapiens, Oryctolagus cuniculus
Protein: PYGL (P06737) [Homo sapiens]
Activators (+): glycogen targeting subunit of protein phosphatase 1 (activates) [Oryctolagus cuniculus]
Source tissue: liver [Homo sapiens]; muscle [Oryctolagus cuniculus]
Crystal structure: hanging drop method, crystal structure of liver phosphorylase bound to a glycogen targeting subunit-derived peptide. C-terminus of glycogen targeting subunit of protein phosphatase 1 binds in a hydrophobically collapsed conformation to the allosteric regulator-binding site at the phosphorylase dimer interface [Homo sapiens]
Names used: glycogen phosphorylase [Homo sapiens]; glycogen phosphorylase b [Oryctolagus cuniculus]; rmGPb [Oryctolagus cuniculus]

Nahalka, J. Physiological aggregation of maltodextrin phosphorylase from Pyrococcus furiosus and its application in a process of batch starch degradation to alpha-D-glucose-1-phosphate (2008), J. Ind. Microbiol. Biotechnol., 35, 219-223.
Organisms: Pyrococcus furiosus
Cloning: maltodextrin phosphorylase from Pyrococcus furiosus is fused with the cellulose-binding domain of Clostridium cellulovorans serving as an aggregation module. After molecular cloning of the corresponding gene fusion construct and controlled expression in Escherichia coli BL21, 83% of total maltodextrin phosphorylase activity is displayed in active inclusion bodies
Application: synthesis (maltodextrin phosphorylase from Pyrococcus furiosus is fused with the cellulose-binding domain of Clostridium cellulovorans serving as an aggregation module. After molecular cloning of the corresponding gene fusion construct and controlled expression in Escherichia coli BL21, 83% of total maltodextrin phosphorylase activity is displayed in active inclusion bodies. These active inclusion bodies are easily isolated by nonionic detergent treatment and directly used for maltodextrin conversion to alpha-D-glucose-1-phosphate in a repetitive batch mode. Only 10% of enzyme activity is lost after ten conversion cycles at optimum conditions)
Names used: maltodextrin phosphorylase

Wen, X.; Sun, H.; Liu, J.; Cheng, K.; Zhang, P.; Zhang, L.; Hao, J.; Zhang, L.; Ni, P.; Zographos, S.E.; Leonidas, D.D.; Alexacou, K.M.; Gimisis, T.; Hayes, J.M.; Oikonomakos, N.G. Naturally occurring pentacyclic triterpenes as inhibitors of glycogen phosphorylase: synthesis, structure-activity relationships, and X-ray crystallographic studies (2008), J. Med. Chem., 51, 3540-3554.
Organisms: Oryctolagus cuniculus
Protein: PYGM (P00489)
Substrates and products: glycogen + glucose 1-phosphate -> glycogen + phosphate
Inhibitors (-): Caffeine; pentacyclic triterpenes may exert hypoglycemic effects, at least in part, through glycogen phosphorylase inhibition
IC50: 0.114 mM for Caffeine (pH 7.2, 22°C)
Source tissue: muscle
Names used: glycogen phosphorylase a; GPA

Dairou, J.; Pluvinage, B.; Noiran, J.; Petit, E.; Vinh, J.; Haddad, I.; Mary, J.; Dupret, J.M.; Rodrigues-Lima, F. Nitration of a critical tyrosine residue in the allosteric inhibitor site of muscle glycogen phosphorylase impairs its catalytic activity (2007), J. Mol. Biol., 372, 1009-1021.
Organisms: Mus musculus, Oryctolagus cuniculus
Protein: PYGM (P00489) [Oryctolagus cuniculus]
Substrates and products: glycogen + phosphate -> glycogen + glucose 1-phosphate [Mus musculus, Oryctolagus cuniculus]
Inhibitors (-): peroxynitrite (the peroxynitrite-dependent inactivation of the enzyme could be due to the nitration of Tyr613, a key amino acid of the allosteric inhibitor site of the enzyme. Glycogen phosphorylase functions may be regulated by tyrosine nitration) [Mus musculus, Oryctolagus cuniculus]
Source tissue: C2C12 cell (cultured) [Mus musculus]; muscle [Oryctolagus cuniculus]
Names used: GPb [Mus musculus, Oryctolagus cuniculus]

Hong, Y.; Wu, L.; Liu, B.; Peng, C.; Sheng, D.; Ni, J.; Shen, Y. Characterization of a glucan phosphorylase from the thermophilic archaeon Sulfolobus tokodaii strain 7 (2008), J. Mol. Catal. B, 54, 27-34.
Organisms: Sulfurisphaera tokodaii str. 7
Substrates and products: maltose + alpha-D-glucose 1-phosphate -> ?; maltotetraose + glucose 1-phosphate <=> maltopentaose + phosphate; maltotriose + alpha-D-glucose 1-phosphate <=> maltotetraose + phosphate; starch + glucose 1-phosphate <=> starch + phosphate; [(1->4)-alpha-D-glucosyl]n + phosphate <=> [(1->4)-alpha-D-glucosyl]n-1 + alpha-D-glucose 1-phosphate (maltose is the minimum primer for glucan synthesis and maltotriose is the minimum substrate for degradation)
KM: 0.013 mM for starch (pH 6.2, 37°C, phosphorolytic direction, wild-type enzyme); 0.045 mM for starch (pH 6.2, 37°C, synthetic direction, wild-type enzyme); 0.28 mM for maltotetraose (pH 6.2, 37°C, phosphorolytic direction, wild-type enzyme); 0.3 mM for maltotriose (pH 6.2, 37°C, synthetic direction, mutant enzyme k308A); 0.31 mM for maltotriose (pH 6.2, 37°C, synthetic direction, wild-type enzyme); 0.35 mM for maltotriose (pH 6.2, 37°C, synthetic direction, mutant enzyme R303A); 0.478 mM for maltotetraose (pH 6.2, 37°C, synthetic direction, wild-type enzyme); 0.69 mM for maltotriose (pH 6.2, 37°C, synthetic direction, mutant enzyme H185A); 0.79 mM for maltotriose (pH 6.2, 37°C, phosphorolytic direction, wild-type enzyme); 1.44 mM for maltose (pH 6.2, 37°C, synthetic direction, wild-type enzyme)
kcat: 0.06 s-1 for maltotriose (pH 6.2, 37°C, phosphorolytic direction, wild-type enzyme); 0.11 s-1 for maltotriose (pH 6.2, 37°C, synthetic direction, mutant enzyme k308A); 0.16 s-1 for maltotetraose (pH 6.2, 37°C, phosphorolytic direction, wild-type enzyme); 0.16 s-1 for maltotriose (pH 6.2, 37°C, synthetic direction, mutant enzyme R303A); 0.2 s-1 for starch (pH 6.2, 37°C, phosphorolytic direction, wild-type enzyme); 0.73 s-1 for maltotriose (pH 6.2, 37°C, synthetic direction, mutant enzyme H185A); 15.2 s-1 for maltose (pH 6.2, 37°C, synthetic direction, wild-type enzyme); 19.4 s-1 for starch (pH 6.2, 37°C, synthetic direction, wild-type enzyme); 24.8 s-1 for maltotriose (pH 6.2, 37°C, synthetic direction, wild-type enzyme); 34.6 s-1 for maltotetraose (pH 6.2, 37°C, synthetic direction, wild-type enzyme)
Variants: H185A (kM-valaue for maltotriose is 2.2fold higher than wild-type value, kcat for maltotriose is 34fold lower than wild-type value); K308A (kM-valaue for maltotriose is nearly identical to wild-type value, kcat for maltotriose is 225fold lower than wild-type value); R303A (kM-valaue for maltotriose is 1.1fold higher than wild-type value, kcat for maltotriose is 155fold lower than wild-type value)
pH optimum: 6
pH range: 4-8 (pH 4.0: about 60% of maximal activity, pH 8.0: about 50% of maximal activity)
Temperature optimum: 75 °C (at pH 6.0)
Temperature range: 70-90 °C (70°C: about 70% of maximal activity, 90°C: 80% of maximal activity)
Thermal stability: 75-85 °C (stGP retains more than 80% of the full activity after incubation at 75°C and 85°C for 8 h); 95 °C (6 h, more than 70% of the full activity remains)
Purification: wild-type and mutant enzymes
Names used: glucan phosphorylase; stGP